Organism: Homo sapiens

Regulation collected from pathway and interaction resources:
- CRYBB2 (Beta-crystallin B2) activates [this gene product] [SIGNOR; PMID 16319073]
- AR (Androgen receptor) regulates transcription of [this gene product] [HTRIdb; PMID 20610535]
- ZEB1 (Zinc finger E-box-binding homeobox 1) represses transcription of [this gene product] [ExTRI, NTNU.Curated; PMID 25082886]
- Binding partners, no direction known: CRYBA1 [HINT, HPRD, IntAct; PMID 17662718, 25910212, 21516116, 25416956]; CRYBA2 [HPRD, SPIKE; PMID 17662718]; CRYBA4 [HINT, HPRD, IntAct, SPIKE; PMID 17662718, 31254514]; [this gene product] [HINT, HPRD; PMID 14573871, 17662718]

Intercellular roles and location: intracellular

Target: CRYBB1
Identifier: P53674
Protein name: Beta-crystallin B1